Reaction: 2,4-Diamino-6-nitrotoluene <=> 2,4,6-Triaminotoluene
KEGG reaction R08027

Equation
2,4-Diamino-6-nitrotoluene <=> 2,4,6-Triaminotoluene

Compounds
2,4-Diamino-6-nitrotoluene (C16396, C7H9N3O2)
2,4,6-Triaminotoluene (C16400, C7H11N3)

Substrate-product pairs
2,4-Diamino-6-nitrotoluene / 2,4,6-Triaminotoluene (RC01333)

Pathways
Nitrotoluene degradation (map00633)
Microbial metabolism in diverse environments (map01120)

Comment
unclear reaction
